Pathway: L-valine biosynthesis
Organism: Escherichia coli (strain K12 / MC4100 / BW2952)

Class: Amino-acid biosynthesis

Sub-pathway: L-valine from pyruvate
Step 2 of 4: Ketol-acid reductoisomerase (NADP(+)), gene ilvC (BWG_3459), UniProt C4ZZ44, EC 1.1.1.86
  (2R)-2,3-dihydroxy-3-methylbutanoate + NADP(+) = (2S)-2-acetolactate + NADPH + H(+) [RHEA:22068]
  (2R,3R)-2,3-dihydroxy-3-methylpentanoate + NADP(+) = (S)-2-ethyl-2-hydroxy-3-oxobutanoate + NADPH + H(+) [RHEA:13493]
  Cofactors: Mg(2+)
  Function: Involved in the biosynthesis of branched-chain amino acids (BCAA). Catalyzes an alkyl-migration followed by a ketol-acid reduction of (S)-2-acetolactate (S2AL) to yield (R)-2,3-dihydroxy-isovalerate. In the isomerase reaction, S2AL is rearranged via a Mg-dependent methyl migration to produce 3-hydroxy-3-methyl-2-ketobutyrate (HMKB). In the reductase reaction, this 2-ketoacid undergoes a metal-dependent reduction by NADPH to yield (R)-2,3-dihydroxy-isovalerate.
  Evidence for the pathway: by sequence model
Step 3 of 4: Dihydroxy-acid dehydratase, gene ilvD (BWG_3456), UniProt C4ZZ41, EC 4.2.1.9
  (2R)-2,3-dihydroxy-3-methylbutanoate => 3-methyl-2-oxobutanoate + H2O [RHEA:24809]
  (2R,3R)-2,3-dihydroxy-3-methylpentanoate => (S)-3-methyl-2-oxopentanoate + H2O [RHEA:27694]
  Cofactors: [2Fe-2S] cluster, Mg(2+)
  Evidence for the pathway: by sequence model
